Curated chemical-gene interactions, Comparative Toxicogenomics Database (part 1 of 5)
Organism: Homo sapiens

The compound results in increased expression of mRNA:
- ABCA13, ADGRF4, ADGRG6, AIG1, AKAP12, ALDH3B1, ALDOC, ANKRD13C-DT, AOX1, ARRDC4, ATF3, ATP1B1, ATP2B4, ATP6AP1L, B3GNT5, B4GALT4, BACH1, BACH2, BCAN, BNIP3, C11orf96, C1orf116, C1QL1, CA9, CAPN8, CCL20, CCN1, CD24, CD55, CDKN1A, CEACAM5, CEACAM6, CFLAR, CLDN1, CLEC2B, COL4A6, COL5A1, CPA4, CREBRF, CTBS, CTSO, CXCL8, DDX60, DHRS9, DNAJB4, DPYSL4, DUSP5, ECM1, EDN1, ENO2, EPAS1, EPHA4, EPPK1, ERAP1, ERRFI1, EVA1A, FAM13A, FAS, FBN1, FGF1, FGFR1OP2, FLNB, FNTB, FOS, FRMD6, GAB1, GOLGA8B, H2BC4, H2BC5, H4C8, IFI44, IFIT1, IFIT2, IFIT3, IGFBP3, IL15, IL1RAP, IL32, IL7R, ISG20, ITGB4, ITPR1, JAK2, KATNBL1, KCNK9, KDELR3, KISS1R, L1CAM, LAMA3, LAMB3, LAMC2, LGALS3BP, LINC00525, LOX, LOXL2, LXN, LYZ, MALAT1, MILR1, MMP10, MMP24, MORF4L2, MPZL2, MST1R, MT1F, MT1M, MTMR11, MYH15, NASP, NCF2, NCOA3, NDRG1, NEAT1, NEU1, NGF, NID2, OAS1, OASL, OLFML2A, OSBP2, P3H2, P4HA2, PABIR3, PAG1, PAM, PDE1C, PDGFC, PECAM1, PGAP1, PI3, PLAGL1, PLAT, PLOD2, PLSCR4, PLXNA3, PODXL, PPBP, PRSS23, PTP4A3, PTPRD, PTPRF, PTPRR, PTX3, QSOX1, RASSF6, RGS4, RNASE4, RRAS, RSRP1, RTN4 (PMID 20971185)
- SAT1, SCEL, SCNN1B, SDCBP2, SEMA3C, SERPINB2, SERPINB7, SESN2, SIRPB1, SLAMF9, SLC12A6, SLC39A10, SLC44A3, SLITRK6, SLPI, SNRPA1, SORBS1, SPAG4, SPINK13, SPOCK1, SRD5A3, SRGN, SRPX, ST6GALNAC2, THBS1, TIPARP, TMEM156, TMEM158, TMEM178A, TMEM39A, TMEM45A, TMTC1, TNFSF4, TRIM29, TSPAN1, TTC17, TXNIP, UGCG, USP53, VLDLR, VMP1, VNN1, WFDC3, WSB1, YPEL5, ZSCAN18, ZSWIM6 (PMID 20971185)

The compound results in decreased expression of mRNA:
- AGPS, AURKA, BAG1, BEX1, DLEU2, EIF5, HIBCH, HNRNPD, HPS3, MRPL1, NUP160, PHACTR3, PHF14, PITX2, RANGRF, SLC10A4, SLC2A4RG, TAF9B, TNFRSF18 (PMID 20971185)

The compound results in increased activity of protein:
- CASP3, CASP7 (PMID 20971185)

The compound results in increased cleavage of protein:
- PARP1 (PMID 20971185)

Interactions in context:
- [the compound binds to Copper] which results in decreased expression of AADAT mRNA (PMID 20971185)
- [the compound binds to Copper] which results in increased expression of ABCA13 mRNA (PMID 20971185)
- [the compound binds to Copper] which results in increased expression of ABCA5 mRNA (PMID 20971185)
- [the compound binds to Copper] which results in decreased expression of ABCB10 mRNA (PMID 20971185)
- [the compound binds to Copper] which results in increased expression of ABCC3 mRNA (PMID 20971185)
- [the compound binds to Copper] which results in increased expression of ABCF2 mRNA (PMID 20971185)
- [the compound binds to Copper] which results in decreased expression of ABHD11 mRNA (PMID 20971185)
- [the compound binds to Copper] which results in decreased expression of ABHD17C mRNA (PMID 20971185)
- [the compound binds to Copper] which results in increased expression of ABHD4 mRNA (PMID 20971185)
- [the compound binds to Copper] which results in increased expression of ABL2 mRNA (PMID 20971185)
- [the compound binds to Copper] which results in decreased expression of ACAD9 mRNA (PMID 20971185)
- [the compound binds to Copper] which results in decreased expression of ACAT2 mRNA (PMID 20971185)
- [the compound binds to Copper] which results in increased expression of ACKR3 mRNA (PMID 20971185)
- [the compound binds to Copper] which results in decreased expression of ACOX2 mRNA (PMID 20971185)
- [the compound binds to Copper] which results in decreased expression of ACSL1 mRNA (PMID 20971185)
- [the compound binds to Copper] which results in decreased expression of ACSL3 mRNA (PMID 20971185)
- [the compound binds to Copper] which results in decreased expression of ACSS1 mRNA (PMID 20971185)
- [the compound binds to Copper] which results in decreased expression of ACTR3 mRNA (PMID 20971185)
- [the compound binds to Copper] which results in increased expression of ACYP2 mRNA (PMID 20971185)
- [the compound binds to Copper] which results in increased expression of ADAM17 mRNA (PMID 20971185)
- [the compound binds to Copper] which results in decreased expression of ADAMTS3 mRNA (PMID 20971185)
- [the compound binds to Copper] which results in increased expression of ADGRD1 mRNA (PMID 20971185)
- [the compound binds to Copper] which results in decreased expression of ADGRF1 mRNA (PMID 20971185)
- [the compound binds to Copper] which results in increased expression of ADGRF4 mRNA (PMID 20971185)
- [the compound binds to Copper] which results in increased expression of ADGRG1 mRNA (PMID 20971185)
- [the compound binds to Copper] which results in decreased expression of ADGRL1 mRNA (PMID 20971185)
- [the compound binds to Copper] which results in decreased expression of ADISSP mRNA (PMID 20971185)
- [the compound binds to Copper] which results in increased expression of ADM mRNA (PMID 20971185)
- [the compound binds to Copper] which results in increased expression of ADPRM mRNA (PMID 20971185)
- [the compound binds to Copper] which results in increased expression of ADTRP mRNA (PMID 20971185)
- [the compound binds to Copper] which results in increased expression of AFF4 mRNA (PMID 20971185)
- [the compound binds to Copper] which results in increased expression of AFP mRNA (PMID 20971185)
- [the compound binds to Copper] which results in increased expression of AGA mRNA (PMID 20971185)
- [the compound binds to Copper] which results in decreased expression of AGPS mRNA (PMID 20971185)
- [the compound binds to Copper] which results in decreased expression of AHCTF1 mRNA (PMID 20971185)
- [the compound binds to Copper] which results in increased expression of AHI1 mRNA (PMID 20971185)
- [the compound binds to Copper] which results in decreased expression of AIF1L mRNA (PMID 20971185)
- [the compound binds to Copper] which results in increased expression of AIFM2 mRNA (PMID 20971185)
- [the compound binds to Copper] which results in increased expression of AJUBA mRNA (PMID 20971185)
- [the compound binds to Copper] which results in decreased expression of AK2 mRNA (PMID 20971185)
- [the compound binds to Copper] which results in decreased expression of AK5 mRNA (PMID 20971185)
- [the compound binds to Copper] which results in increased expression of AKR1B1 mRNA (PMID 20971185)
- [the compound binds to Copper] which results in increased expression of AKR1B10 mRNA (PMID 20971185)
- [the compound binds to Copper] which results in increased expression of AKR1C1 mRNA (PMID 20971185)
- [the compound binds to Copper] which results in increased expression of AKR1C2 mRNA (PMID 20971185)
- [the compound binds to Copper] which results in increased expression of AKR1C3 mRNA (PMID 20971185)
- [the compound binds to Copper] which results in decreased expression of ALDH18A1 mRNA (PMID 20971185)
- [the compound binds to Copper] which results in decreased expression of ALDH1A2 mRNA (PMID 20971185)
- [the compound binds to Copper] which results in decreased expression of ALDH5A1 mRNA (PMID 20971185)
- [the compound binds to Copper] which results in decreased expression of ALDH7A1 mRNA (PMID 20971185)
- [the compound binds to Copper] which results in increased expression of ALG13 mRNA (PMID 20971185)
- [the compound binds to Copper] which results in increased expression of ALG2 mRNA (PMID 20971185)
- [the compound binds to Copper] which results in decreased expression of ALKBH4 mRNA (PMID 20971185)
- [the compound binds to Copper] which results in increased expression of ALPK1 mRNA (PMID 20971185)
- [the compound binds to Copper] which results in increased expression of ALS2 mRNA (PMID 20971185)
- [the compound binds to Copper] which results in increased expression of AMOTL2 mRNA (PMID 20971185)
- [the compound binds to Copper] which results in decreased expression of ANAPC1 mRNA (PMID 20971185)
- [the compound binds to Copper] which results in increased expression of ANGPTL4 mRNA (PMID 20971185)
- [the compound binds to Copper] which results in decreased expression of ANKH mRNA (PMID 20971185)
- [the compound binds to Copper] which results in increased expression of ANKRD12 mRNA (PMID 20971185)
- [the compound binds to Copper] which results in increased expression of ANKRD13C-DT mRNA (PMID 20971185)
- [the compound binds to Copper] which results in increased expression of ANKRD37 mRNA (PMID 20971185)
- [the compound binds to Copper] which results in decreased expression of ANKS6 mRNA (PMID 20971185)
- [the compound binds to Copper] which results in decreased expression of ANLN mRNA (PMID 20971185)
- [the compound binds to Copper] which results in increased expression of ANO10 mRNA (PMID 20971185)
- [the compound binds to Copper] which results in decreased expression of ANP32A mRNA (PMID 20971185)
- [the compound binds to Copper] which results in increased expression of ANXA3 mRNA (PMID 20971185)
- [the compound binds to Copper] which results in increased expression of AOC2 mRNA (PMID 20971185)
- [the compound binds to Copper] which results in increased expression of AOC3 mRNA (PMID 20971185)
- [the compound binds to Copper] which results in increased expression of AOX1 mRNA (PMID 20971185)
- [the compound binds to Copper] which results in decreased expression of AP3M1 mRNA (PMID 20971185)
- [the compound binds to Copper] which results in increased expression of AP5Z1 mRNA (PMID 20971185)
- [the compound binds to Copper] which results in decreased expression of APBA2 mRNA (PMID 20971185)
- [the compound binds to Copper] which results in decreased expression of APEH mRNA (PMID 20971185)
- [the compound binds to Copper] which results in decreased expression of APPL1 mRNA (PMID 20971185)
- [the compound binds to Copper] which results in increased expression of AQP11 mRNA (PMID 20971185)
- [the compound binds to Copper] which results in increased expression of AQP3 mRNA (PMID 20971185)
- [the compound binds to Copper] which results in increased expression of ARC mRNA (PMID 20971185)
- [the compound binds to Copper] which results in increased expression of ARF1 mRNA (PMID 20971185)
- [the compound binds to Copper] which results in decreased expression of ARHGAP11A mRNA (PMID 20971185)
- [the compound binds to Copper] which results in decreased expression of ARHGAP22 mRNA (PMID 20971185)
- [the compound binds to Copper] which results in increased expression of ARHGAP26 mRNA (PMID 20971185)
- [the compound binds to Copper] which results in decreased expression of ARHGAP32 mRNA (PMID 20971185)
- [the compound binds to Copper] which results in increased expression of ARHGEF2 mRNA (PMID 20971185)
- [the compound binds to Copper] which results in decreased expression of ARHGEF26 mRNA (PMID 20971185)
- [the compound binds to Copper] which results in increased expression of ARHGEF28 mRNA (PMID 20971185)
- [the compound binds to Copper] which results in increased expression of ARL5B mRNA (PMID 20971185)
- [the compound binds to Copper] which results in increased expression of ARL8B mRNA (PMID 20971185)
- [the compound binds to Copper] which results in decreased expression of ARMC10 mRNA (PMID 20971185)
- [the compound binds to Copper] which results in decreased expression of ARMC6 mRNA (PMID 20971185)
- [the compound binds to Copper] which results in decreased expression of ARMC9 mRNA (PMID 20971185)
- [the compound binds to Copper] which results in increased expression of ARMCX5 mRNA (PMID 20971185)
- [the compound binds to Copper] which results in decreased expression of ARRB1 mRNA (PMID 20971185)
- [the compound binds to Copper] which results in increased expression of ARRDC4 mRNA (PMID 20971185)
- [the compound binds to Copper] which results in increased expression of ARSD mRNA (PMID 20971185)
- [the compound binds to Copper] which results in decreased expression of ASB13 mRNA (PMID 20971185)
- [the compound binds to Copper] which results in decreased expression of ASB9 mRNA (PMID 20971185)
- [the compound binds to Copper] which results in decreased expression of ASF1B mRNA (PMID 20971185)
- [the compound binds to Copper] which results in decreased expression of ASIC1 mRNA (PMID 20971185)
- [the compound binds to Copper] which results in increased expression of ASNS mRNA (PMID 20971185)
- [the compound binds to Copper] which results in increased expression of ASPH mRNA (PMID 20971185)
- [the compound binds to Copper] which results in decreased expression of ASRGL1 mRNA (PMID 20971185)
- [the compound binds to Copper] which results in decreased expression of ASTN2 mRNA (PMID 20971185)
- [the compound binds to Copper] which results in decreased expression of ATAD2 mRNA (PMID 20971185)
- [the compound binds to Copper] which results in decreased expression of ATAD3A mRNA (PMID 20971185)
- [the compound binds to Copper] which results in increased expression of ATF3 mRNA (PMID 20971185)
- [the compound binds to Copper] which results in increased expression of ATP2B4 mRNA (PMID 20971185)
- [the compound binds to Copper] which results in decreased expression of ATP5MC3 mRNA (PMID 20971185)
- [the compound binds to Copper] which results in increased expression of ATP6AP1L mRNA (PMID 20971185)
- [the compound binds to Copper] which results in increased expression of ATP6V0D2 mRNA (PMID 20971185)
- [the compound binds to Copper] which results in decreased expression of ATP6V0E2 mRNA (PMID 20971185)
- [the compound binds to Copper] which results in increased expression of ATP6V1C1 mRNA (PMID 20971185)
- [the compound binds to Copper] which results in increased expression of ATP7A mRNA (PMID 20971185)
- [the compound binds to Copper] which results in increased expression of ATP8A1 mRNA (PMID 20971185)
- [the compound binds to Copper] which results in decreased expression of ATPSCKMT mRNA (PMID 20971185)
- [the compound binds to Copper] which results in decreased expression of ATRIP mRNA (PMID 20971185)
- [the compound binds to Copper] which results in decreased expression of AURKA mRNA (PMID 20971185)
- [the compound binds to Copper] which results in decreased expression of AURKB mRNA (PMID 20971185)
- [the compound binds to Copper] which results in increased expression of AVIL mRNA (PMID 20971185)
- [the compound binds to Copper] which results in increased expression of AXL mRNA (PMID 20971185)
- [the compound binds to Copper] which results in increased expression of B3GNT5 mRNA (PMID 20971185)
- [the compound binds to Copper] which results in decreased expression of B3GNT7 mRNA (PMID 20971185)
- [the compound binds to Copper] which results in decreased expression of B4GALT2 mRNA (PMID 20971185)
- [the compound binds to Copper] which results in decreased expression of B4GAT1 mRNA (PMID 20971185)
- [the compound binds to Copper] which results in increased expression of BACH1 mRNA (PMID 20971185)
- [the compound binds to Copper] which results in decreased expression of BAG1 mRNA (PMID 20971185)
- [the compound binds to Copper] which results in decreased expression of BARD1 mRNA (PMID 20971185)
- [the compound binds to Copper] which results in increased expression of BBIP1 mRNA (PMID 20971185)
- [the compound binds to Copper] which results in increased expression of BBS12 mRNA (PMID 20971185)
- [the compound binds to Copper] which results in increased expression of BCAN mRNA (PMID 20971185)
- [the compound binds to Copper] which results in increased expression of BCHE mRNA (PMID 20971185)
- [the compound binds to Copper] which results in decreased expression of BCKDK mRNA (PMID 20971185)
- [the compound binds to Copper] which results in decreased expression of BCL11A mRNA (PMID 20971185)
- [the compound binds to Copper] which results in decreased expression of BDH1 mRNA (PMID 20971185)
- [the compound binds to Copper] which results in decreased expression of BEND4 mRNA (PMID 20971185)
- [the compound binds to Copper] which results in increased expression of BEX2 mRNA (PMID 20971185)
- [the compound binds to Copper] which results in decreased expression of BEX3 mRNA (PMID 20971185)
- [the compound binds to Copper] which results in decreased expression of BID mRNA (PMID 20971185)
- [the compound binds to Copper] which results in decreased expression of BIRC5 mRNA (PMID 20971185)
- [the compound binds to Copper] which results in decreased expression of BIVM mRNA (PMID 20971185)
- [the compound binds to Copper] which results in increased expression of BKGD mRNA (PMID 20971185)
- [the compound binds to Copper] which results in decreased expression of BLM mRNA (PMID 20971185)
- [the compound binds to Copper] which results in increased expression of BLVRB mRNA (PMID 20971185)
- [the compound binds to Copper] which results in increased expression of BLZF1 mRNA (PMID 20971185)
- [the compound binds to Copper] which results in increased expression of BMAL1 mRNA (PMID 20971185)
- [the compound binds to Copper] which results in increased expression of BNIP3L mRNA (PMID 20971185)
- [the compound binds to Copper] which results in decreased expression of BRAT1 mRNA (PMID 20971185)
- [the compound binds to Copper] which results in decreased expression of BRI3BP mRNA (PMID 20971185)
- [the compound binds to Copper] which results in increased expression of BTG1 mRNA (PMID 20971185)
- [the compound binds to Copper] which results in decreased expression of BUB1B mRNA (PMID 20971185)
- [the compound binds to Copper] which results in increased expression of C11ORF96 mRNA (PMID 20971185)
- [the compound binds to Copper] which results in decreased expression of C15ORF39 mRNA (PMID 20971185)
- [the compound binds to Copper] which results in increased expression of C1S mRNA (PMID 20971185)
- [the compound binds to Copper] which results in decreased expression of C21ORF58 mRNA (PMID 20971185)
- [the compound binds to Copper] which results in increased expression of C21ORF91 mRNA (PMID 20971185)
- [the compound binds to Copper] which results in decreased expression of C5 mRNA (PMID 20971185)
- [the compound binds to Copper] which results in increased expression of C7ORF57 mRNA (PMID 20971185)
- [the compound binds to Copper] which results in decreased expression of CABLES1 mRNA (PMID 20971185)
- [the compound binds to Copper] which results in decreased expression of CACHD1 mRNA (PMID 20971185)
- [the compound binds to Copper] which results in increased expression of CACNA1A mRNA (PMID 20971185)
- [the compound binds to Copper] which results in decreased expression of CACYBP mRNA (PMID 20971185)
- [the compound binds to Copper] which results in decreased expression of CADPS2 mRNA (PMID 20971185)
- [the compound binds to Copper] which results in increased expression of CALCA mRNA (PMID 20971185)
- [the compound binds to Copper] which results in decreased expression of CALML4 mRNA (PMID 20971185)
- [the compound binds to Copper] which results in increased expression of CARD6 mRNA (PMID 20971185)
- [the compound binds to Copper] which results in increased expression of CARD8 mRNA (PMID 20971185)
- [the compound binds to Copper] which results in increased activity of CASP3 protein (PMID 20971185)
- [the compound binds to Copper] which results in increased expression of CASP4 mRNA (PMID 20971185)
- [the compound binds to Copper] which results in increased activity of CASP7 protein (PMID 20971185)
- CAT protein results in decreased susceptibility to [the compound binds to Copper] (PMID 20971185)
- [the compound binds to Copper] which results in increased expression of CBLB mRNA (PMID 20971185)
- [the compound binds to Copper] which results in decreased expression of CBX2 mRNA (PMID 20971185)
- [the compound binds to Copper] which results in decreased expression of CBX5 mRNA (PMID 20971185)
- [the compound binds to Copper] which results in increased expression of CCDC126 mRNA (PMID 20971185)
- [the compound binds to Copper] which results in decreased expression of CCDC137 mRNA (PMID 20971185)
- [the compound binds to Copper] which results in decreased expression of CCDC141 mRNA (PMID 20971185)
- [the compound binds to Copper] which results in increased expression of CCDC32 mRNA (PMID 20971185)
- [the compound binds to Copper] which results in decreased expression of CCDC34 mRNA (PMID 20971185)
- [the compound binds to Copper] which results in increased expression of CCDC80 mRNA (PMID 20971185)
- [the compound binds to Copper] which results in decreased expression of CCDC85C mRNA (PMID 20971185)
- [the compound binds to Copper] which results in increased expression of CCL26 mRNA (PMID 20971185)
- [the compound binds to Copper] which results in increased expression of CCN1 mRNA (PMID 20971185)
- [the compound binds to Copper] which results in increased expression of CCN2 mRNA (PMID 20971185)
- [the compound binds to Copper] which results in decreased expression of CCNA2 mRNA (PMID 20971185)
- [the compound binds to Copper] which results in decreased expression of CCNB1 mRNA (PMID 20971185)
- [the compound binds to Copper] which results in decreased expression of CCNB2 mRNA (PMID 20971185)
- [the compound binds to Copper] which results in decreased expression of CCNF mRNA (PMID 20971185)
- [the compound binds to Copper] which results in increased expression of CCNL2 mRNA (PMID 20971185)
- [the compound binds to Copper] which results in decreased expression of CCP110 mRNA (PMID 20971185)
- [the compound binds to Copper] which results in increased expression of CCPG1 mRNA (PMID 20971185)
- [the compound binds to Copper] which results in decreased expression of CD302 mRNA (PMID 20971185)
- [the compound binds to Copper] which results in decreased expression of CD320 mRNA (PMID 20971185)
- [the compound binds to Copper] which results in decreased expression of CD47 mRNA (PMID 20971185)
- [the compound binds to Copper] which results in increased expression of CD58 mRNA (PMID 20971185)
- [the compound binds to Copper] which results in decreased expression of CDC25A mRNA (PMID 20971185)
- [the compound binds to Copper] which results in decreased expression of CDC45 mRNA (PMID 20971185)
- [the compound binds to Copper] which results in decreased expression of CDC7 mRNA (PMID 20971185)
- [the compound binds to Copper] which results in decreased expression of CDCA3 mRNA (PMID 20971185)
- [the compound binds to Copper] which results in decreased expression of CDCA7 mRNA (PMID 20971185)
- [the compound binds to Copper] which results in decreased expression of CDCA7L mRNA (PMID 20971185)
- [the compound binds to Copper] which results in decreased expression of CDH12 mRNA (PMID 20971185)
- [the compound binds to Copper] which results in decreased expression of CDH3 mRNA (PMID 20971185)
- [the compound binds to Copper] which results in decreased expression of CDK1 mRNA (PMID 20971185)
- [the compound binds to Copper] which results in increased expression of CDK19 mRNA (PMID 20971185)
- [the compound binds to Copper] which results in decreased expression of CDK2 mRNA (PMID 20971185)
- [the compound binds to Copper] which results in increased expression of CDKN1A mRNA (PMID 20971185)
- [the compound binds to Copper] which results in increased expression of CDKN1C mRNA (PMID 20971185)
- [the compound binds to Copper] which results in decreased expression of CDKN2C mRNA (PMID 20971185)
- [the compound binds to Copper] which results in increased expression of CEBPB mRNA (PMID 20971185)
- [the compound binds to Copper] which results in increased expression of CEBPG mRNA (PMID 20971185)
- [the compound binds to Copper] which results in decreased expression of CEMIP mRNA (PMID 20971185)
- [the compound binds to Copper] which results in decreased expression of CENPF mRNA (PMID 20971185)
- [the compound binds to Copper] which results in decreased expression of CENPK mRNA (PMID 20971185)
- [the compound binds to Copper] which results in decreased expression of CENPM mRNA (PMID 20971185)
- [the compound binds to Copper] which results in decreased expression of CENPO mRNA (PMID 20971185)
- [the compound binds to Copper] which results in decreased expression of CENPU mRNA (PMID 20971185)
- [the compound binds to Copper] which results in increased expression of CEP135 mRNA (PMID 20971185)
- [the compound binds to Copper] which results in decreased expression of CEP41 mRNA (PMID 20971185)
- [the compound binds to Copper] which results in decreased expression of CEP68 mRNA (PMID 20971185)
- [the compound binds to Copper] which results in decreased expression of CEP78 mRNA (PMID 20971185)
- [the compound binds to Copper] which results in increased expression of CFAP70 mRNA (PMID 20971185)
- [the compound binds to Copper] which results in increased expression of CGRRF1 mRNA (PMID 20971185)
- [the compound binds to Copper] which results in increased expression of CHAC1 mRNA (PMID 20971185)
- [the compound binds to Copper] which results in decreased expression of CHAF1A mRNA (PMID 20971185)
- [the compound binds to Copper] which results in decreased expression of CHCHD10 mRNA (PMID 20971185)
- [the compound binds to Copper] which results in increased expression of CHD2 mRNA (PMID 20971185)
- [the compound binds to Copper] which results in decreased expression of CHDH mRNA (PMID 20971185)
- [the compound binds to Copper] which results in decreased expression of CHEK1 mRNA (PMID 20971185)
- [the compound binds to Copper] which results in increased expression of CHIC1 mRNA (PMID 20971185)
- [the compound binds to Copper] which results in increased expression of CHIC2 mRNA (PMID 20971185)
- [the compound binds to Copper] which results in increased expression of CHM mRNA (PMID 20971185)
- [the compound binds to Copper] which results in decreased expression of CHN1 mRNA (PMID 20971185)
- [the compound binds to Copper] which results in decreased expression of CHRNA5 mRNA (PMID 20971185)
- [the compound binds to Copper] which results in decreased expression of CISD3 mRNA (PMID 20971185)
- [the compound binds to Copper] which results in decreased expression of CIT mRNA (PMID 20971185)
- [the compound binds to Copper] which results in increased expression of CLCN4 mRNA (PMID 20971185)
- [the compound binds to Copper] which results in increased expression of CLDN1 mRNA (PMID 20971185)
- [the compound binds to Copper] which results in decreased expression of CLDN11 mRNA (PMID 20971185)
- [the compound binds to Copper] which results in increased expression of CLDN12 mRNA (PMID 20971185)
- [the compound binds to Copper] which results in increased expression of CLDN15 mRNA (PMID 20971185)
- [the compound binds to Copper] which results in decreased expression of CLDN3 mRNA (PMID 20971185)
- [the compound binds to Copper] which results in increased expression of CLDND1 mRNA (PMID 20971185)
- [the compound binds to Copper] which results in increased expression of CLGN mRNA (PMID 20971185)
- [the compound binds to Copper] which results in increased expression of CLIC3 mRNA (PMID 20971185)
- [the compound binds to Copper] which results in increased expression of CLINT1 mRNA (PMID 20971185)
- [the compound binds to Copper] which results in increased expression of CLIP1 mRNA (PMID 20971185)
- [the compound binds to Copper] which results in increased expression of CLIP4 mRNA (PMID 20971185)
- [the compound binds to Copper] which results in decreased expression of CLN6 mRNA (PMID 20971185)
- [the compound binds to Copper] which results in increased expression of CLN8 mRNA (PMID 20971185)
- [the compound binds to Copper] which results in increased expression of CLU mRNA (PMID 20971185)
- [the compound binds to Copper] which results in decreased expression of CLUH mRNA (PMID 20971185)
- [the compound binds to Copper] which results in decreased expression of CMBL mRNA (PMID 20971185)
- [the compound binds to Copper] which results in decreased expression of CMTM7 mRNA (PMID 20971185)
- [the compound binds to Copper] which results in decreased expression of CNKSR2 mRNA (PMID 20971185)
- [the compound binds to Copper] which results in decreased expression of COCH mRNA (PMID 20971185)
- [the compound binds to Copper] which results in increased expression of COL11A1 mRNA (PMID 20971185)
- [the compound binds to Copper] which results in decreased expression of COL1A2 mRNA (PMID 20971185)
- [the compound binds to Copper] which results in decreased expression of COL5A2 mRNA (PMID 20971185)
- [the compound binds to Copper] which results in increased expression of COQ10B mRNA (PMID 20971185)
- [the compound binds to Copper] which results in decreased expression of COQ8A mRNA (PMID 20971185)
- [the compound binds to Copper] which results in decreased expression of COX11 mRNA (PMID 20971185)
- [the compound binds to Copper] which results in increased expression of COX19 mRNA (PMID 20971185)
- [the compound binds to Copper] which results in decreased expression of COX5A mRNA (PMID 20971185)
- [the compound binds to Copper] which results in decreased expression of COX7B mRNA (PMID 20971185)
- [the compound binds to Copper] which results in increased expression of CPA4 mRNA (PMID 20971185)
- [the compound binds to Copper] which results in increased expression of CPEB2 mRNA (PMID 20971185)
- [the compound binds to Copper] which results in increased expression of CPEB3 mRNA (PMID 20971185)
- [the compound binds to Copper] which results in increased expression of CPEB4 mRNA (PMID 20971185)
- [the compound binds to Copper] which results in increased expression of CPNE8 mRNA (PMID 20971185)
- [the compound binds to Copper] which results in decreased expression of CPSF3 mRNA (PMID 20971185)
- [the compound binds to Copper] which results in decreased expression of CPSF6 mRNA (PMID 20971185)
- [the compound binds to Copper] which results in decreased expression of CRABP2 mRNA (PMID 20971185)
- [the compound binds to Copper] which results in increased expression of CREBRF mRNA (PMID 20971185)
- [the compound binds to Copper] which results in decreased expression of CREG2 mRNA (PMID 20971185)
- [the compound binds to Copper] which results in increased expression of CREM mRNA (PMID 20971185)
- [the compound binds to Copper] which results in increased expression of CRISPLD2 mRNA (PMID 20971185)

Compound: NSC 689534 (MeSH C558013)
